NDUFV1 (Homo sapiens): relations recorded in Comparative Toxicogenomics Database
Pathway Commons computed the links between genes from records about chemicals. Many just mean that two genes share a chemical or a treatment in the cited papers.

NDUFV1 is affected by 17beta-estradiol [PMID 19167446]; 2,3,7,8-tetrachlorodibenzodioxine [PMID 20106945, 21632981, 33387578]; 5-fluorouracil [PMID 34151400]; 5-methyl-4-oxido-2-pyrazin-4-iumcarboxylic acid [PMID 25352640]; Arsenic [PMID 21291286]; Bisphenol B [PMID 34186270]; CGP 52608 [PMID 28238834]; Cuprizon [PMID 34122009]; Resveratrol [PMID 24365713]; Selenium [PMID 19244175]; Tanshinone I [PMID 15849732]; Vitamin E [PMID 19244175]; aflatoxin B1 [PMID 27153756, 30157460]; benzo[a]pyrene [PMID 27901495, 30157460]; benzo[e]pyrene [PMID 30157460]; bisphenol A [PMID 32145629, 37567409]; bisphenol F [PMID 34186270]; cadmium atom [PMID 24284285]; cobalt dichloride [PMID 19320972, 19376846]; coumestrol [PMID 19167446]; cyclosporin A [PMID 20106945]; haloperidol [PMID 34122009]; ivermectin [PMID 32959892]; lipopolysaccharide [PMID 31059760]; methapyrilene [PMID 30157460].
NDUFV1 is affected by paclitaxel [PMID 15000894]; paracetamol [PMID 29067470, 31059760]; paraquat [PMID 34097952]; selenomethionine [PMID 17222674]; sodium arsenite [PMID 28589171, 29361514, 34032870]; temozolomide [PMID 31758290]; valproic acid [PMID 23179753, 24935251, 25979313]; zidovudine [PMID 16894629].
NDUFV1 is in a complex with RORA.